Organism: Rattus norvegicus
Source: miRTarBase
Content: experimentally tested microRNA to target interactions; genes are those of the organism named

Repressed targets with strong evidence (3):
- Klf7 (KLF transcription factor 7): Immunofluorescence, Luciferase reporter assay, qRT-PCR, Western blotting (site AGACAUUACCUCCUAACACAUUCCA); PMID 33969678
- Map2 (microtubule-associated protein 2): Immunofluorescence, Luciferase reporter assay, qRT-PCR, Western blotting (site AGACAUUACCUCCUAACACAUUCCA); PMID 33969678
- Ngf (nerve growth factor): Immunofluorescence, Luciferase reporter assay, qRT-PCR, Western blotting (site AGACAUUACCUCCUAACACAUUCCA); PMID 33969678

microRNA: rno-miR-1b
